Pathway figure: UVB-Stimulated Expression of Transglutaminase 1 Is Mediated Predominantly via the NFKB Signaling Pathway: New Evidence of Its Significant Attenuation through the Specific Interruption of the p38/MSK1/NFKBp65 Ser276 Axis
Paper: The UVB-Stimulated Expression of Transglutaminase 1 Is Mediated Predominantly via the NFκB Signaling Pathway: New Evidence of Its Significant Attenuation through the Specific Interruption of the p38/MSK1/NFκBp65 Ser276 Axis. Shuko Terazawa, et al. PLoS One. 2015;10(8):e0136311. PMC4549294, F14
Text mining of the figure suggests these Homo sapiens genes: EGFR, TRAF6, ELK1, GSK3B

Caption: The encircled P’s colored yellow and pink represent UVB-increased and non- or significantly abrogated phosphorylations, respectively, in each signaling molecule by the post-irradiation treatment with AX. The blue-colored signaling molecules show an increase or a decrease in each protein level by the post-irradiation treatment with AX in UVB-exposed human keratinocytes.
